Regulated operon: yvaB
Organism: Bacillus subtilis 168
Source: DBTBS 4.1

Genes
Genes Synonyms Direction Genome position Function COG ID
yvaB acpD, azoR2 - 3445442..3446077 COG1182I

Operon evidence: Northern blotting (0.7 kb transcript)
Reference: Wang S, et al. (2006), Towe S, et al. (2007)

Promoters

Binding factor Regulation Location Absolute position Binding seq.(cis-element) Experimental evidence
SigA Promoter -50:+10 3446149..3446208 ATTCGAGATGTTTTACTTGAAAGTAAATTTCTTTGTCTCTATAATAAAGTCTAAGAGAGA Towe S, et al. (2007): PE
SigG Promoter -38:+38 3446075..3446150 GACAGAATAATCATTATGCATCTGTATGATAATAATTGATGTGTGATTTTTAAAAACGAAAGGGCTGGTAAAAATG Wang S, et al. (2006): AR, Race-PCR
YkvE Negative -70:-20 3446178..3446228 GGAAAGTTAAATAATCTTTAATTCGAGATGTTTTACTTGAAAGTAAATTTC Towe S, et al. (2007): AR 2D-gel GS FT

Terminator

Terminator sequence Absolute position Position from stop codon Free energy [kcal/mol] Downstream of
CTAATGAAAAAGCCTCCCCTTATTTGGGGAGGCTTTTGTTTTAGTGCT
           >>>>>>>>      <<<<<<<<
3445413..3445434
8..29
-18.7
yvaB
